MNXR163896: L-phenylalanine,tetrahydropteridine:oxygen oxidoreductase (3-hydroxylating)

Reaction: 4a-Hydroxy-5,6,7,8-tetrahydropteridine (MNXM1096346) + 3-hydroxy-L-phenylalanine (MNXM17330) = 5,6,7,8-tetrahydropteridine (MNXM1371545) + O2 (MNXM735438) + L-phenylalanine (MNXM741664)
Not balanced or not checked.
EC numbers: 1.14.16.7 (phenylalanine 3-monooxygenase)

The same reaction in each source database:
- KEGG R12543 (L-phenylalanine,tetrahydropteridine:oxygen oxidoreductase (3-hydroxylating)): L-Phenylalanine + Tetrahydropteridine + Oxygen <=> 3-Hydroxy-L-phenylalanine + 4a-Hydroxy-5,6,7,8-tetrahydropteridine
